Organism: Homo sapiens

Receptors in cell-cell communication lists:
- CD300LB (CMRF35-like molecule 7): listed by NicheNet v2
- TREM2 (Triggering receptor expressed on myeloid cells 2): listed by NicheNet v2

Ligand: LRRC52
Protein name: Leucine-rich repeat-containing protein 52